dibenzothiophene monooxygenase
KEGG ortholog K22219
Symbol: dszC
EC: 1.14.14.21

[Functional classification]
- KEGG Orthology (KO) > Not Included in Pathway or Brite > Unclassified: metabolism > Enzymes with EC numbers
- Enzymes > 1. Oxidoreductases > 1.14  Acting on paired donors, with incorporation or reduction of molecular oxygen > 1.14.14  With reduced flavin or flavoprotein as one donor, and incorporation of one atom of oxygen into the other donor > 1.14.14.21  dibenzothiophene monooxygenase

[Cross-references]
- COG: COG1960
- GO: 0018640

[References]
- Guan LJ et al. Crystal structures of apo-DszC and FMN-bound DszC from Rhodococcus erythropolis D-1. FEBS J 282:3126-35 (2015) doi:10.1111/febs.13216
